Luteolin
Canis lupus familiaris, Comparative Toxicogenomics Database, MeSH D047311

Interactions in context:
- [Cannabidiol co-treated with Luteolin co-treated with 3,3',4,5'-tetrahydroxystilbene] inhibits the reaction [[IL4 protein co-treated with IL13 protein co-treated with IL31 protein] results in increased expression of CCL17 mRNA] (PMID 33763461)
- [Cannabidiol co-treated with Luteolin co-treated with 3,3',4,5'-tetrahydroxystilbene] results in increased methylation of CCL17 promoter (PMID 33763461)
- [Cannabidiol co-treated with Luteolin co-treated with 3,3',4,5'-tetrahydroxystilbene] inhibits the reaction [[IL4 protein co-treated with IL13 protein co-treated with IL31 protein] results in increased expression of CCL2 mRNA] (PMID 33763461)
- [Cannabidiol co-treated with Luteolin co-treated with 3,3',4,5'-tetrahydroxystilbene] results in increased methylation of CCL2 promoter (PMID 33763461)
- [Cannabidiol co-treated with Luteolin co-treated with 3,3',4,5'-tetrahydroxystilbene] inhibits the reaction [[IL4 protein co-treated with IL13 protein co-treated with IL31 protein] results in increased expression of IL31RA mRNA] (PMID 33763461)
- [Cannabidiol co-treated with Luteolin co-treated with 3,3',4,5'-tetrahydroxystilbene] inhibits the reaction [[IL4 protein co-treated with IL13 protein co-treated with IL31 protein] results in increased expression of TSLP mRNA] (PMID 33763461)
- [Cannabidiol co-treated with Luteolin co-treated with 3,3',4,5'-tetrahydroxystilbene] results in increased methylation of IL31RA promoter (PMID 33763461)
- [Cannabidiol co-treated with Luteolin co-treated with 3,3',4,5'-tetrahydroxystilbene] results in increased methylation of TSLP promoter (PMID 33763461)
